Regulon: MIG1 regulon
Organism: Candida albicans SC5314
Source: YEASTRACT+ (part 5 of 5)
Targets: 5328 genes: 0 with DNA binding evidence, 5328 with expression evidence, 0 with both
Sign: positive means that the factor raises the gene's expression
Systematic name: C5_02940C_A
Product: transcription factor

C3_05150W_A, C3_05320W_A, C3_05880C_A, HAL3, C3_05990C_A, C3_06280W_A, C3_06400C_A, C3_06420C_A, C3_06660C_A, C3_06700C_A, C3_06710W_A, C3_07280C_A, EVP1, C3_07490W_A, RAD4, C3_07670W_A, C3_07700W_A, C3_07770C_A, C3_07800C_A, C3_07850W_A, C3_07920W_A, C3_07930C_A, C3_07940W_A, C4_00030C_A, C4_00060W_A,
C4_00070C_A, C4_00170W_A, C4_00380W_A, C4_00410W_A, C4_00490W_A, C4_00590C_A, C4_00680W_A, C4_00690C_A, C4_00840W_A, C4_00860C_A, C4_00880W_A, C4_01220C_A, C4_01230C_A, C4_01240C_A, C4_01290W_A, C4_01630C_A, C4_01710C_A, C4_01720C_A, C4_01760W_A, C4_01990W_A, GPI14, C4_02330C_A, C4_02420C_A, C4_02450W_A, C4_02680C_A,
C4_02690W_A, C4_02740W_A, C4_02860W_A, C4_03000C_A, DNF3, C4_03140C_A, C4_03200C_A, C4_03300C_A, AIF1, C4_03500C_A, C4_03580W_A, C4_04330C_A, C4_04350W_A, C4_04380C_A, SAK1, C4_04520W_A, C4_04560C_A, C4_04650W_A, C4_04670C_A, C4_04760C_A, C4_04800W_A, C4_05250W_A, C4_05350W_A, C4_05380C_A, C4_05440C_A,
SEG1, C4_05620C_A, C4_05980C_A, C4_06210C_A, C4_06670W_A, C4_06680C_A, C4_06810C_A, C4_06850C_A, C4_06940C_A, MNN46, C4_07060W_A, C4_07130W_A, C4_07160W_A, C4_07170C_A, C4_07200C_A, C4_07210W_A, C4_07220C_A, C5_00030W_A, C5_00040C_A, C5_00060C_A, C5_00090C_A, C5_00140C_A, C5_00170W_A, C5_00390C_A, C5_00790C_A,
C5_01030W_A, C5_01070C_A, C5_01090C_A, C5_01220W_A, C5_01290C_A, INP54, C5_01960C_A, C5_02020C_A, DOP1, C5_02320C_A, C5_02330W_A, OPY1, SRG1, C5_02480W_A, C5_02520W_A, C5_02640W_A, C5_02850W_A, C5_03140C_A, C5_03170C_A, C5_03260C_A, C5_03430W_A, C5_03480C_A, C5_03550W_A, C5_03630C_A, C5_03640W_A,
C5_03670C_A, C5_03700C_A, C5_03960W_A, C5_04330W_A, C5_04340W_A, C5_04350C_A, C5_04710W_A, C5_04840C_A, C5_05040W_A, C5_05200C_A, C5_05440C_A, C5_05460C_A, C6_00090W_A, C6_00170C_A, C6_00290W_A, C6_00380C_A, C6_00730W_A, C6_00760W_A, C6_00940C_A, C6_01380C_A, C6_01780C_A, C6_01810W_A, C6_01880W_A, C6_01940W_A, SLM2,
C6_02090C_A, C6_02300C_A, C6_02330W_A, C6_02380W_A, C6_02650C_A, C6_02880W_A, C6_03090W_A, C6_03310W_A, C6_03550C_A, C6_03880W_A, C6_03960W_A, C6_04140C_A, C6_04320C_A, C6_04410C_A, C6_04420W_A, C6_04440C_A, C6_04470C_A, C6_04480C_A, C6_04530C_A, C6_04550C_A, C6_04560W_A, C6_04650W_A, C7_00040C_A, C7_00120W_A, C7_00190W_A,
C7_00210C_A, C7_00220W_A, C7_00300W_A, C7_00340C_A, C7_00350C_A, C7_00610C_A, C7_00630C_A, C7_00770W_A, C7_00830C_A, C7_00880C_A, C7_01010W_A, C7_01230C_A, C7_01510W_A, C7_01680C_A, C7_01720W_A, C7_01940C_A, C7_01950W_A, C7_02600C_A, C7_02780W_A, C7_02850W_A, C7_03140W_A, C7_03200C_A, C7_03270W_A, C7_03480W_A, C7_03580C_A,
C7_03680W_A, C7_03830C_A, C7_04000W_A, C7_04090C_A, ENV7, C7_04150W_A, C7_04240C_A, C7_04340C_A, CAN3, CAP4, CAS4, CBP1, CBR1, CCC1, CCT3, CCT8, CDC11, CDC12, CDC14, CDC19, CDC20, CDC24, CDC37, CDC4, CDC42,
CDC48, CDC5, CDC50, CDC60, CDH1, CDL1, CDR1, CDR2, CEK1, CET1, CEX1, CFL11, CHS3, CHS4, CLA4, CLB2, CLG1, CLN3, CNH1, CNS1, COG4, COQ6, CPA1, CPA2, CPH1,
CPH2, CPP1, CPR6, CRD2, CRH11, CRH12, CRL1, CRP1, CRZ1, CR_00010C_A, CR_00060C_A, CR_00160C_A, CR_00350W_A, CR_00380W_A, CR_00890C_A, CR_00910W_A, CR_01410C_A, CR_01440C_A, CR_01720W_A, CR_01780W_A, BIO4, BIO3, CR_02120C_A, CR_02300C_A, CR_02420W_A,
CR_02470W_A, CR_02770C_A, ATG13, CR_03020C_A, CR_03360W_A, CR_03480W_A, CR_03560W_A, CR_03690W_A, CR_03730C_A, CR_03840C_A, CR_03870W_A, CR_03980W_A, CR_04120C_A, CR_04170W_A, CR_04240C_A, CR_04330W_A, CR_04600W_A, CR_04940W_A, CR_05760C_A, CR_05800C_A, CR_06020W_A, CR_06040W_A, CR_06090W_A, CR_06170W_A, CR_06230W_A,
CR_06550C_A, CR_07080W_A, CR_07220C_A, SMB1, CR_07640C_A, CR_07680C_A, CR_07910C_A, CR_08040W_A, CR_08190W_A, CR_08280W_A, CR_08300C_A, CR_08330W_A, CR_08420W_A, CR_08430W_A, CR_08440W_A, CR_08450C_A, UBC9, CR_08590W_A, CR_08640C_A, CR_08650C_A, CR_08680C_A, CR_08940W_A, CR_09090C_A, CR_09230C_A, CR_09330C_A,
UBC7, CR_09440C_A, CR_09530C_A, CR_09580C_A, CR_09670C_A, CR_09840C_A, CR_09930W_A, CR_10290C_A, CR_10510W_A, BPL1, CR_10630W_A, CSM1, CR_10750C_A, CR_10800C_A, CR_10810C_A, CSH1, CSM3, CSP2, CST5, CTA2, CTA24, CTA26, CTA4, CTA8, CTA9,
CTM1, CTP1, CTR2, CUE5, CUP1, CYB5, CYC3, CYP1, CYP5, DAG7, DAK2, DAP1, DBF4, DBP7, DCK2, DCP2, DCR1, DDR48, DED1, DED81, DEF1, DES1, DFG10, DFG16, DFI1,
DIM1, DPS1-1, DRG1, DUR4, DUR7, EAF6, EAF7, ECE1, ECM14, ECM331, ECM39, ECM42, EFB1, EFG1, EHT1, EMC9, ENO1, ENP2, ERG1, ERG11, ERG12, ERG2, ERG24, ERG251, ERG28,
ERG3, ERG5, ERG8, ERV46, ESA1, EST1, EXG2, FAR1, FAV1, FAV2, FAV3, FBA1, FCR3, FCY2, FDH3, FET34, FGR16, FGR23, FGR3, FGR34, FGR38, FGR6-10, FLO9, FPG1, FRE3,
FRS2, FTR2, FUM11, FUR4, GAD1, GAL4, GAP4, GBP2, GCD7, GCN1, GCN20, GCV2, GDT1, GFA1, GGA2, GLE1, GLN3, GLO2, GNA1, GPA2, GPD2, GPM1, GPX2, GRP2, GRR1,
GWT1, GZF3, HAC1, HCH1, HCR1, HEM1, HEM13, HEM15, HEX1, HEX3, HGC1, HGT18, HGT8, HIS4, HIS7, HLJ1, HMS1, HOC1, HOL2, HOL4, HPA2, HPT1, HRR25, HRT1, HSP104,
HSP90, HWP1, HWP2, HXK1, HYR1, HYS2, IFA14, IFF11, IFF3, IFF9, IHD1, IHD2, ILS1, ILV1, ILV3, IML1, INN1, INP51, IPK2, IRO1, ISN1, IST2, ITS1, KAR9, KCH1,
KIC1, KIN2, KIP4, KIS1, KIS2, KNS1, KRE1, KRE6, KRE9, KSP1, KTI12, LAB5, LAT1, LIG4, LIP5, LPT1, LTV1, LYS14, LYS142, MBF1, MCA1, MSC7, MDL1, MDR1, MEC3,
MES1, MFALPHA, MHP1, MIG1, MIH1, MIM1, MIS11, MIS12, MKK2, MLC1, MLH1, MLH3, MLT1, MMD1, MNL1, MNN1, MNN10, MNN12, MNN14, MNN15, MNN22, MNN23, MNN24, MNR2, MOB1,
MRR1, MSB2, MSH2, MSN4, MSS4, MSS51, MTG1, MTR2, MUC1, MUM2, MUP1, MVD, NAB3, NAD4, NAG1, NAG6, NAT4, NAT5, NCR1, NCS2, NDE1, NIP7, NIT3, NMA111, NOC4,
NOP10, NOT3, NRM1, NSA1, NSP1, NTF2, NTH1, OCH1, OFD1, OFI1, OLE1, OLE2, OPI1, ORF298, OYE23, PBR1, PDA1, PDB1, PDR17, PDX1, PDX3, PEL1, PEP8, PFK1, PFK2,
PFY1, PGA10, PGA11, PGA13, PGA18, PGA23, PGA27, PGA33, PGA4, PGA44, PGA52, PGA54, PGA61, PGI1, PHM7, PIF1, PIN3, PKH2, PLB1, PLB2, PLB5, PLD1, PMI1, PMR1, PMT4,
PMT6, PNC1, PNP1, POM152, POP4, POS5, PPE1, PRA1, PRC2, PRD1, PRE2, PRK1, PRO1, PRO2, PRP8, PSA2, PST1, PST3, PTC1, PTC8, PTK2, PTP1, PTP3, PWP2, PYC2,
QDR1, QDR2, RAD1, RAD16, RAD23, RAD54, RAS2, RAX1, RAX2, RBR1, RBT4, RCA1, RCT1, RDH54, RDN18, RDN25, RDN5, RDN58, REX3, RFX2, RGA2, RHO2, RHO3, RHR2, RIA1,
RIM13, RIM21, RIX7, RLM1, RLP24, RNR1, RNR21, ROA1, ROB1, ROD1, ROT2, RPA135, RPL29, RPL30, RPN10, RPO41, RPP2B, RPS14B, RPS19A, RPS20, RPS21, RPT5, RTA2, RTG1, RVS161,
SAM4, SAP4, SAP5, SAP6, SCH9, SCS7, SCT1, SCT2, SDC1, SDH1, SEC12, SEC13, SEC24, SEC6, SEC61, SEN1, SET1, SET3, SFH5, SFL2, SFP1, SFU1, SGT1, SGT2, SHA3,
SHE3, SIZ1, SKN1, SKN7, SLY41, SMC6, SMP2, SMP3, SNF7, SNG3, SNG4, SNO1, SNQ2, SNZ1, SOD1, SOD5, SOD6, SPE2, SPF1, SPO7, SPO75, SPT14, SPT6, SRB1, SRD1,
SRV2, SSD1, SSO2, SSU81, STE11, STE50, SUA71, SUI1, SUI3, SUN41, SUR2, SUR7, SWI1, SYS1, TAR1, TCC1, TCP1, TDH3, TEC1, TEL1, TEN1, THR1, THR4, THS1, TLO1,
TLO10, TLO11, TLO13, TLO16, TLO34, TLO4, TLO5, TLO7, TLO8, TLO9, TOA2, TOK1, TOR1, TPI1, TPK2, TPS2, TPS3, TRK1, TRM12, TRP1, TRP2, TRP4, TRP5, TRY3, TSR1,
TTR1, TUB2, TUS1, TYE7, TYS1, UBA4, UBC15, UBC4, UBC8, UBP13, UBR1, UGA6, UME6, UPC2, URA1, URA3, URA6, URK1, UTP21, UTP8, UTR2, VAC7, VAC8, VAN1, VCX1,
VID27, VPS2, VPS21, VPS27, VPS28, VPS41, WBP1, WOR1, WOR2, WOR3, WSC1, WSC2, WSC4, XOG1, YCK2, YCP4, YDJ1, YKU80, YMC1, YRB1, YTH1, YVC1, YVH1, YWP1, ZCF10,
ZCF11, ZCF22, ZCF26, ZCF3, ZCF38, ZCF9, ZRT2, ZSF1, tD(GUC)5, tE(UUC)1

RNA-seq analysis - WT vs TF Deletion (indirect evidence; PMID 31961865). Strain CW542. Condition: Grown in a YPD medium for 4 h shaking at 225 rpm at 37°C. Transcription factor gene deletion. Genes positively regulated (549):
AAH1, AAT1, ABP2, ACB1, ACE2, ACO2, ADE1, ADE12, AGP2, AHP1, AHR1, ALK2, ALO1, AMN1, AOX1, AQY1, ARA1, ARF3, ARG1, ARG2, ARG3, ARG4, ARG5,6, ARO10, ARO2,
ARO3, ARO4, ARO8, ARR3, ASG7, ASM3, ASN1, ASR1, ATF1, ATM1, ATX1, AUT7, BAT21, BUL4, C1_00810W_A, C1_00820W_A, C1_00860W_A, GAC1, C1_01180C_A, C1_01360C_A, C1_01630W_A, C1_01750W_A, PMP5, C1_02730W_A, C1_02770W_A,
C1_02970W_A, C1_03270W_A, C1_03870C_A, IFD1, C1_04350C_A, C1_04470C_A, C1_04930C_A, C1_05370C_A, C1_05440C_A, C1_05520W_A, C1_05830W_A, C1_05900W_A, C1_06000W_A, C1_06350W_A, C1_06560W_A, C1_06660W_A, C1_06670W_A, C1_06870C_A, C1_08240C_A, C1_08490W_A, C1_08610C_A, C1_08780W_A, C1_08900W_A, C1_09300C_A, C1_09310C_A,
C1_09610W_A, C1_09780C_A, C1_10350C_A, C1_10360C_A, C1_10500W_A, C1_10580C_A, C1_10710C_A, C1_10730W_A, C1_11080W_A, C1_11270W_A, C1_11530C_A, C1_11670W_A, C1_11920W_A, C1_12470W_A, C1_13270W_A, C1_13430C_A, C1_14020W_A, C1_14050C_A, C1_14060W_A, C1_14180W_A, C1_14320C_A, C1_14530W_A, C2_00180C_A, C2_00390C_A, C2_00760C_A,
C2_00770W_A, C2_00940W_A, C2_01260W_A, C2_01630W_A, C2_02120W_A, ZRC1, C2_02410W_A, C2_02550C_A, C2_02920W_A, C2_02930C_A, C2_02960C_A, MNN42, C2_04000C_A, C2_04340C_A, C2_04400W_A, C2_04700C_A, C2_04750W_A, C2_05040C_A, C2_05640W_A, C2_05750W_A, C2_06430C_A, C2_06890C_A, HSH49, C2_07080C_A, C2_07270W_A,
C2_07280W_A, C2_07410W_A, C2_07630C_A, C2_07790C_A, C2_07860W_A, C2_07910C_A, C2_08580W_A, C2_08830W_A, C2_09630C_A, C2_09660W_A, C2_09870W_A, C2_10070W_A, ECS1, C2_10170C_A, C2_10800W_A, C3_01180C_A, C3_02140C_A, C3_02290W_A, C3_02720W_A, C3_02750W_A, C3_03430C_A, C3_03440C_A, C3_03680W_A, C3_03980C_A, C3_04210W_A,
C3_04330C_A, C3_04510W_A, C3_05060W_A, C3_05090C_A, C3_05320W_A, C3_05460W_A, HAL3, C3_06660C_A, C3_06700C_A, C3_06860C_A, C3_07030C_A, C4_00530C_A, C4_00700C_A, C4_00860C_A, C4_01340W_A, C4_01760W_A, C4_02330C_A, C4_02340W_A, C4_02740W_A, C4_02770C_A, DNF3, C4_03160C_A, C4_03300C_A, CPD2, C4_03370C_A,
C4_03580W_A, C4_03760W_A, C4_03880W_A, C4_03960W_A, C4_05440C_A, C4_05590W_A, C4_05620C_A, C4_06470W_A, C4_06670W_A, C4_06710W_A, C4_06940C_A, C4_06950W_A, MNN46, C5_00100C_A, UBC13, DNF2, C5_01420W_A, C5_01960C_A, C5_02110W_A, SRG1, BUD32, C5_02740W_A, C5_03410C_A, C5_03430W_A, C5_03440W_A,
C5_03510C_A, C5_03520W_A, C5_03670C_A, C5_03770C_A, C5_04290C_A, C5_04470C_A, C5_04480C_A, C5_04710W_A, C5_05180W_A, C6_00290W_A, C6_00730W_A, C6_00760W_A, C6_00940C_A, C6_01360W_A, C6_01620W_A, CMI1, C6_02800W_A, C6_02940C_A, C6_02990W_A, C6_03320W_A, C6_03540W_A, C6_03950C_A, C6_04080W_A, C6_04320C_A, C6_04420W_A,
C7_00200W_A, C7_00240W_A, C7_00350C_A, C7_00770W_A, MSC3, C7_01170C_A, C7_01390W_A, C7_02140W_A, C7_02210W_A, C7_02220C_A, C7_02610C_A, C7_02660C_A, C7_03030W_A, C7_03200C_A, C7_03230C_A, C7_03730C_A, C7_04090C_A, CAR1, CCC1, CCC2, CCP1, CDC3, CDC60, CEK2, CHA1,
CHT1, CIP1, CIRT4B, CLB2, COX15, CPA1, CPA2, CPP1, CRD2, CRG1, CRZ2, CR_00010C_A, CR_00270C_A, CR_00310C_A, CR_00670C_A, CR_01320C_A, ACU1, CR_01810C_A, CR_02060W_A, CR_02800C_A, CR_02880W_A, CR_02940C_A, CR_03120W_A, CR_03160W_A, CR_03230W_A,
VHT1, CR_03340C_A, CR_03410W_A, CR_03690W_A, CR_03710C_A, CR_03840C_A, CR_04710W_A, CR_04820W_A, CR_05210W_A, CR_05760C_A, CR_05880W_A, VPS75, CR_06020W_A, CR_06100C_A, CR_06140W_A, CR_06230W_A, CR_06550C_A, CR_06620W_A, CR_06650C_A, CR_07080W_A, CR_07160C_A, CR_07480W_A, CR_07740W_A, SLP3, CR_09010C_A,
CR_09100C_A, CR_09140C_A, CR_09670C_A, CR_09840C_A, CR_09930W_A, CSH1, CTM1, CTP1, CUP1, CUP9, CWH8, CZF1, DAG7, DED81, DFG10, DIM1, DQD1, DSE1, EBP1, EBP7, ECM15, ECM22, ECM4, ECM42, EFG1,
ENG1, ENO1, ERO1, FAR1, FBA1, FCY21, FDH3, FET34, FGR28, FGR50, FMA1, FUM11, FUN31, GAD1, GCN4, GCV1, GCV2, GDH3, GDT1, GLN1, GLT1, GLX3, GOR1, GPD2, GPM1,
GPX2, GPX3, GRP2, GST2, GTT11, GWT1, GYP7, HAL9, HGT8, HIS1, HIS3, HIS4, HIS5, HIS7, HOM2, HOM3, HOM6, HSP104, HSP12, HSP21, HSP30, HSP70, HSP78, HWP2, IDP1,
IFA14, IFD6, IFE1, IFR1, IFU5, ILV1, ILV2, ILV3, ILV5, IPK1, IRO1, ISA1, IST1, IST2, ITR1, KAR9, KRE1, KRE6, KTR4, LAB5, LAC1, LCB4, LEU2, LEU4, LEU42,
LPG20, LYS1, LYS12, LYS2, LYS22, LYS9, MDM10, MDR1, MEA1, MEP1, MES1, MET13, MET18, MET2, MET28, MGE1, MIG1, MIH1, MNN1, MNN12, MNN15, MNN22, MNN4, MOH1, MRF1,
MRV2, MRV8, MSN4, NAT4, NCE102, NDE1, NIT3, NRG1, OPT1, OYE22, OYE23, PBR1, PCL5, PDC11, PDE1, PDR16, PDX1, PDX3, PEX17, PFK1, PFK2, PGA1, PGA11, PGA13, PGA19,
PGA26, PGA31, PGA38, PGA53, PGA62, PGK1, PHO100, PHO113, PHO84, PIL1, PIR1, PLB4.5, PMI1, PMM1, PRB1, PRN4, PSA2, PSF2, PST3, PTP2, PTP3, PUP3, PYC2, QDR1, QDR3,
RAD6, RBE1, RHD1, RHD3, RHR2, RMS1, RNR21, RNR22, RNR3, ROA1, ROB1, ROD1, RPN4, RTA2, RTA3, RTG1, SAM4, SAM50, SAP5, SAP9, SBA1, SCT1, SDS22, SEF2, SER1,
SER33, SIT1, SNO1, SNZ1, SOD1, SOU1, SPO11, SST2, SSU1, STP1, SUI1, SYG1, SYS3, TDH3, TEF4, TEP1, THR1, TLO1, TNA1, TPO3, TPS1, TRP2, TRP3, TRP4, TRP5,
TYE7, UBC15, UBC8, UGA3, URA3, VPS70, VTC3, WH11, WOR1, WOR2, WSC4, XOG1, YAH1, YBP1, YCP4, YHM1, YIM1, YMX6, YOX1, YUH2, YWP1, ZCF26, ZRT101, ZRT2

RNA-seq analysis - WT vs TF Deletion (indirect evidence; PMID 31961865). Strain CW542. Condition: Grown in a YPD medium for 4 h shaking at 225 rpm at 37°C. Transcription factor Mig2 gene deleted.Transcription factor gene deletion. Genes negatively regulated (1264):
AAP1, AAT1, AAT21, AAT22, ABC1, ABZ1, ACH1, ACO1, ACO2, ACP1, ACP12, ACS1, ACS2, ADAEC, ADE4, ADE6, ADH2, ADH3, ADK1, ADO1, ADR1, AGA1, AGC1, AGP3, AHP2,
AKR1, ALD5, ALD6, ALI1, ALK6, ALK8, ALP1, ALS1, ALT1, AMO1, AMO2, ANT1, AOX2, APN1, APN2, APT1, AQY1, ARA1, ARC18, ARC19, ARC35, ARF3, ARG3, ARG8, ARG83,
ARL1, ARO9, ARP8, ARP9, ASE1, ASR2, ATM1, ATO1, ATO10, ATO2, ATP1, ATP14, ATP18, ATP19, ATP2, ATP20, ATP3, ATP4, ATP5, ATP7, AVT7, AXL1, BAT22, BGL2, BIO32,
BLP1, BMT1, BMT9, BTA1, BUD2, BUD5, BUL1, C1_00190C_A, C1_00200C_A, NAA25, C1_00410C_A, C1_00450C_A, C1_00700W_A, C1_00810W_A, C1_00830W_A, C1_00880W_A, C1_01090C_A, C1_01220C_A, C1_01490W_A, C1_01580W_A, C1_01620C_A, C1_01720C_A, C1_01840C_A, C1_01950C_A, C1_02040C_A,
C1_02210W_A, C1_02270C_A, C1_02290C_A, C1_02320C_A, C1_02370C_A, C1_02490C_A, C1_02650W_A, C1_02890C_A, ARP7, C1_03460C_A, C1_03620C_A, IFD1, C1_04030W_A, C1_04090C_A, C1_04110W_A, C1_04120C_A, C1_04180W_A, C1_04200C_A, C1_04340C_A, C1_04350C_A, C1_04360C_A, C1_04460C_A, C1_04580C_A, C1_04600C_A, C1_04640W_A,
C1_04960C_A, C1_04970W_A, C1_05010C_A, C1_05180C_A, C1_05890W_A, C1_05930C_A, C1_05990C_A, QCR10, C1_06160W_A, C1_06250W_A, C1_06320W_A, C1_06340W_A, C1_06360W_A, C1_06390W_A, C1_06410W_A, C1_06440C_A, C1_06480C_A, C1_06560W_A, C1_06640C_A, C1_06660W_A, C1_06800W_A, C1_06860W_A, RTT102, C1_07160C_A, C1_07220W_A,
C1_07340W_A, C1_07510W_A, C1_07560W_A, C1_07630W_A, C1_07660W_A, C1_07690C_A, C1_07820W_A, C1_07840W_A, C1_07920W_A, C1_07980C_A, C1_08080C_A, C1_08690W_A, C1_08760W_A, C1_08770W_A, C1_08920W_A, C1_08930C_A, C1_09020W_A, C1_09060C_A, C1_09070W_A, C1_09110W_A, C1_09240C_A, C1_09440W_A, C1_09620C_A, RFA3, C1_09980C_A,
C1_10110W_A, C1_10140C_A, C1_10170W_A, C1_10240C_A, C1_10250C_A, C1_10310W_A, C1_10340W_A, C1_10440W_A, C1_10520W_A, C1_10580C_A, C1_10730W_A, C1_11100W_A, C1_11320C_A, C1_11610C_A, C1_11620W_A, C1_11690W_A, C1_11760C_A, C1_11850W_A, C1_11890W_A, C1_11910W_A, C1_11950W_A, CWP419, C1_12140W_A, C1_12240C_A, C1_12280C_A,
C1_12530C_A, C1_12660W_A, C1_12690C_A, C1_12760W_A, RIB7, C1_12820C_A, C1_12830C_A, C1_12840W_A, C1_12880C_A, C1_12910W_A, C1_13060C_A, C1_13190W_A, C1_13260W_A, C1_13290W_A, ZMS1, C1_14020W_A, C2_00390C_A, C2_00700W_A, C2_00880W_A, C2_01190C_A, C2_01220W_A, RPN9, C2_01450C_A, C2_01650W_A, C2_01660C_A,
C2_01690W_A, C2_01750C_A, C2_01760C_A, C2_01820C_A, C2_01870C_A, C2_01920C_A, C2_02150C_A, C2_02230C_A, C2_02280W_A, C2_02310W_A, C2_02360C_A, C2_02390W_A, C2_02490C_A, C2_02540W_A, C2_02570W_A, C2_02580W_A, BNA32, C2_02650C_A, C2_02910W_A, BNA31, C2_03110W_A, C2_03140C_A, C2_03210W_A, C2_03290W_A, C2_03490C_A,
C2_03500W_A, MNN41, C2_03760C_A, C2_03950W_A, C2_04100W_A, C2_04110W_A, C2_04170C_A, C2_04180C_A, RIM111, TIF33, C2_04480W_A, C2_04620W_A, C2_04730W_A, C2_04740C_A, C2_04790C_A, C2_05130W_A, C2_05220C_A, C2_05290C_A, C2_05300C_A, C2_05350C_A, C2_05380W_A, C2_05760C_A, C2_05770W_A, C2_05980C_A, C2_05990C_A,
YHC1, C2_06440C_A, C2_06520C_A, SKY2, C2_06710W_A, C2_06740W_A, C2_06750C_A, C2_06890C_A, C2_06930C_A, C2_06950C_A, C2_06980W_A, C2_06990W_A, C2_07430C_A, C2_07440C_A, C2_07630C_A, C2_07760W_A, C2_08160C_A, C2_08170W_A, C2_08200W_A, C2_08260W_A, C2_08320C_A, C2_08330W_A, C2_08390W_A, C2_08400C_A, C2_08510W_A,
C2_08520C_A, C2_08530C_A, C2_08660C_A, C2_08900W_A, RPN12, C2_09040W_A, C2_09070C_A, C2_09240C_A, C2_09280C_A, C2_09510C_A, C2_09550C_A, C2_09590C_A, C2_09800C_A, C2_09810C_A, C2_09830C_A, C2_09870W_A, C2_09960W_A, C2_10050W_A, C2_10060C_A, ECS1, C3_00210C_A, C3_00230C_A, C3_00400C_A, C3_00660W_A, C3_00910W_A,
C3_01060W_A, C3_01130C_A, C3_01170W_A, C3_01220W_A, C3_01310W_A, C3_01420C_A, C3_01440C_A, C3_01610W_A, C3_01680C_A, C3_01820W_A, C3_01850W_A, PAL1, C3_02140C_A, C3_02210C_A, C3_02270W_A, C3_02290W_A, C3_02340W_A, C3_02360C_A, PET111, C3_02620C_A, C3_02750W_A, C3_02930W_A, C3_03080W_A, C3_03190C_A, C3_03210W_A,
C3_03270W_A, C3_03370C_A, C3_03380W_A, C3_03410C_A, C3_03470W_A, C3_03510C_A, C3_03760W_A, C3_04440C_A, C3_04630W_A, C3_04840C_A, C3_04920C_A, NUS1, C3_04970C_A, C3_05280C_A, C3_05290C_A, C3_05300C_A, C3_05360C_A, C3_05410W_A, C3_05440C_A, C3_05450C_A, C3_05550C_A, C3_05640W_A, C3_05750C_A, C3_05900W_A, C3_06050C_A,
C3_06490W_A, C3_06520C_A, C3_06540C_A, C3_06730W_A, C3_06740W_A, C3_06950W_A, C3_07030C_A, C3_07070C_A, C3_07110W_A, C3_07120W_A, C3_07130W_A, C3_07540C_A, C3_07570C_A, C3_07590W_A, C3_07840C_A, C4_00050W_A, C4_00080C_A, C4_00190W_A, C4_00250W_A, C4_00320C_A, C4_00330C_A, C4_00530C_A, MMM1, YPP1, C4_00950C_A,
C4_01020C_A, C4_01120C_A, C4_01140C_A, C4_01510W_A, C4_01570C_A, C4_01600C_A, C4_01660W_A, ATG11, C4_01840C_A, C4_01910W_A, C4_01930C_A, C4_01970W_A, C4_02080W_A, C4_02110W_A, C4_02150C_A, HQD2, C4_02400C_A, C4_02430W_A, PRE7, C4_02510W_A, C4_02520C_A, C4_02660W_A, C4_02700W_A, C4_02930W_A, C4_03080W_A,
C4_03090W_A, C4_03320W_A, C4_03410W_A, C4_03530W_A, C4_03600C_A, C4_03700W_A, C4_03710C_A, C4_03750C_A, C4_03770W_A, C4_03780C_A, C4_03810W_A, C4_03830W_A, C4_03870C_A, C4_03880W_A, C4_04020C_A, C4_04140W_A, C4_04270W_A, C4_04400C_A, C4_04820C_A, C4_04860W_A, C4_04950W_A, C4_04970C_A, C4_05260W_A, C4_05310W_A, C4_05580C_A,
C4_05590W_A, C4_05820W_A, C4_05870C_A, C4_06430C_A, C4_06440C_A, CCJ1, C4_06620C_A, C4_07140W_A, C5_00510W_A, C5_00530W_A, DNF2, C5_00750C_A, C5_00820W_A, C5_00840W_A, C5_00850C_A, C5_01040W_A, PPR4, C5_01470C_A, C5_01710C_A, C5_01730W_A, C5_01900C_A, C5_02110W_A, C5_02190C_A, C5_02220C_A, C5_02360C_A,
C5_02500C_A, C5_02560C_A, C5_02590C_A, C5_02690W_A, C5_02820C_A, C5_02920W_A, C5_02990W_A, RUT1, C5_03100C_A, C5_03210C_A, C5_03300C_A, LSM7, C5_03490C_A, C5_03510C_A, C5_03530C_A, C5_03690W_A, C5_03710C_A, C5_03810C_A, C5_03870C_A, C5_03950W_A, C5_04030W_A, C5_04140W_A, C5_04180W_A, C5_04300C_A, C5_04360C_A,
C5_04380C_A, C5_04460C_A, C5_04470C_A, C5_04860C_A, C5_04940W_A, C5_04950C_A, MSS2, C6_00080C_A, NUO3, OCT1, C6_00360C_A, C6_00560W_A, C6_00810C_A, C6_00900C_A, C6_00920W_A, C6_00930C_A, AEP1, C6_01050W_A, C6_01130W_A, C6_01220C_A, C6_01300W_A, C6_01350W_A, C6_01420C_A, C6_01450C_A, C6_01490C_A,
C6_01520W_A, PMP1, C6_01550C_A, C6_01560W_A, C6_02020C_A, C6_02160W_A, C6_02210W_A, C6_02290C_A, C6_02350C_A, C6_02370C_A, C6_02410W_A, C6_02420W_A, C6_02430W_A, C6_02450W_A, C6_02460C_A, C6_02470W_A, C6_02560W_A, C6_02660C_A, C6_02790C_A, C6_02940C_A, C6_02970C_A, C6_03050C_A, C6_03070C_A, C6_03130W_A, C6_03180C_A,
EMF1, C6_03240W_A, C6_03260W_A, C6_03470W_A, C6_03530C_A, C6_03600C_A, C6_03620C_A, C6_03730C_A, C6_03780C_A, C6_03800C_A, PHO80, C6_03820C_A, C6_04060W_A, C6_04180W_A, C6_04190C_A, C6_04370W_A, C7_00060C_A, C7_00310C_A, C7_00430W_A, CTR9, C7_00760C_A, C7_00850W_A, GDA100, C7_00910C_A, C7_01160C_A,
C7_01170C_A, C7_01350C_A, QCE1, C7_01400C_A, C7_01430C_A, COE2, C7_01610W_A, C7_01710W_A, NSL1, C7_02010C_A, C7_02120C_A, C7_02220C_A, C7_02290W_A, C7_02310C_A, C7_02340C_A, LSM4, C7_02670W_A, C7_02920W_A, C7_03260C_A, C7_03280C_A, C7_03310W_A, C7_03730C_A, C7_03780C_A, C7_03840W_A, C7_03850W_A,
C7_03860W_A, C7_03880C_A, C7_03990C_A, C7_04170W_A, CAK1, CAN1, CAN2, CAR1, CAR2, CAT1, CAT2, CAT8, CCE1, CDC21, CDC43, CDC45, CDC6, CDC68, CDG1, CDR3, CDR4, CFL1, CFL2, CFL4, CHC1,
CHL4, CHO1, CHO2, CHR1, CHT1, CHT2, CIC1, CIP1, CIT1, CKA2, CLC1, CMK1, CNT, COI1, COQ5, COX13, COX19, COX4, COX6, COX7, COX8, COX9, CRC1, CRG1, CRM1,
CRN1, CR_00040C_A, NGS1, CR_00420W_A, CR_00470W_A, CR_00530W_A, CR_00570W_A, PRP40, CR_01080W_A, CR_01180W_A, CR_01220W_A, CR_01260W_A, CR_01300W_A, CR_01370C_A, GPI15, CR_01600C_A, CR_01630C_A, CR_02570C_A, CR_02620C_A, CR_02630C_A, CR_02680W_A, CR_02700W_A, CR_03110W_A, CR_03120W_A, CR_03230W_A,
CR_03260W_A, CR_03350C_A, CR_03440W_A, CR_03530W_A, CR_03580C_A, CR_03590C_A, CR_03710C_A, CR_03740C_A, CR_03950W_A, CR_04220C_A, CR_04280C_A, CR_04500C_A, CR_04750W_A, CR_04760C_A, CR_04820W_A, CR_04830C_A, CR_04850C_A, CR_04860C_A, CR_04870C_A, CR_04880W_A, CR_05030W_A, BIR1, CR_05200C_A, CR_05310W_A, CR_05450C_A,
CR_05480W_A, CR_05500C_A, CR_05860W_A, CR_05910W_A, CR_06030C_A, CR_06500C_A, CR_06510W_A, SPC97, CR_06770C_A, CR_06790C_A, CR_06930W_A, CR_07110C_A, CR_07120C_A, CR_07140C_A, CR_07200W_A, CR_07250C_A, CR_07700W_A, CR_07820W_A, CR_08050C_A, CR_08310C_A, CR_08620C_A, CR_08670C_A, CR_08830W_A, CR_08920W_A, SLP3,
CR_09010C_A, CR_09050C_A, CR_09060W_A, CR_09100C_A, CR_09110C_A, CR_09140C_A, CR_09190C_A, CR_09460C_A, CR_09490W_A, CR_09500C_A, CR_09510C_A, CR_09560C_A, CR_09570W_A, CR_09660W_A, GNP2, CR_10060W_A, CR_10120C_A, CR_10140W_A, CR_10170C_A, CR_10200W_A, PPP1, CR_10420W_A, CSA1, CSO99, CSP37,
CSR1, CST20, CTF1, CTN1, CTN3, CYB2, CYC1, CYM1, CYS3, CYS4, DAL52, DAL81, DAO1, DAO2, DAP2, DCG1, DDC1, DIP5, DLD1, DNM1, DOG1, DOS2, DOT1, DSE1, DSL1,
ECI1, ECM15, ECM17, ECM29, ECM38, ECM4, EHD3, ELC1, ENA2, END3, ERB1, ERD1, ERG20, ERG25, ERG6, ERG9, ESP1, EXO1, EXO84, FAA2, FAA2-1, FAA2-3, FAA21, FAD1, FAD2,
FAD3, FAT1, FBP1, FCR1, FDH1, FEN1, FEN12, FET31, FGR13, FGR22, FMA1, FMO1, FMO2, FMP45, FOX2, FOX3, FRE10, FRP1, FRP2, FRP3, FRP5, FRP6, FTR1, FUM12, FUN31,
FUS1, GAL1, GAL10, GAL102, GAL7, GAP1, GAP2, GCA1, GCA2, GCF1, GCN4, GCS1, GCY1, GDE1, GDH2, GEA2, GIN1, GIT1, GIT2, GIT3, GLG2, GLK1, GLY1, GPD1, GPI19,
GRE2, GRE3, GSC1, GSG1, GST2, GST3, GTR1, GTT1, GTT13, GUS1, GUT1, GUT2, GYP7, GYP8, HAL21, HAP41, HAP43, HBR2, HEM2, HEM3, HGH1, HGT1, HGT10, HGT12, HGT13,
HGT14, HGT16, HGT17, HGT19, HGT2, HGT3, HGT4, HGT7, HGT9, HHF1, HHF22, HHO1, HHT1, HHT2, HHT21, HIP1, HMO1, HMX1, HNM1, HOS3, HPD1, HRQ2, HSM3, HSP12, HSP31,
HST1, HSX11, HTA1, HTA2, HTA3, HTB1, HXT5, ICL1, IDP2, IFD3, IFD6, IFE1, IFF4, IFG3, IFI3, IFR2, IMG2, INO1, INO2, INO4, ISU1, ITR1, JEN1, JEN2, KEL1,
KEM1, KGD1, KGD2, KTR4, LAG1, LAP3, LEU42, LEU5, LIP1, LPG20, LPI9, LRG1, LTE1, LYP1, LYS1, LYS12, LYS144, LYS4, MAF1, MAL2, MAL31, MAM33, MAS2, MCD4, MCI4,
MCR1, MCT1, MDH1, MDH1-1, MDH1-3, MDM34, MEA1, MED14, MED5, MET1, MET10, MET14, MET15, MET16, MET18, MET3, MET4, MET6, MEU1, MIA40, MIR1, MLS1, MNN13, MNN26, MODF,
MP65, MRP20, MRP7, MRPL10, MRPL27, MRPL3, MRPL33, MRPL37, MRPL6, MRPS9, MRS7, MRT4, MSF1, MSI3, MSN5, MSU1, MTLALPHA2, MTM1, MTO1, MTS1, MXR1, MYO1, MYO2, NAD2, NAG3,
NAG4, NAT2, NCE103, NDH51, NGT1, NHP6A, NIP1, NOP8, NTG1, NUO1, NUO2, NUP, OAC1, OGG1, OP4, OPI3, OPT1, OPT3, OPT6, OPT8, OSH3, OSM2, OYE2, OYE22, PAM16,
PAM17, PAN6, PCD1, PCK1, PCL2, PDK2, PDR16, PEA2, PET100, PET9, PEX1, PEX11, PEX12, PEX13, PEX14, PEX17, PEX19, PEX2, PEX22, PEX3, PEX4, PEX5, PEX6, PEX8, PGA1,
PGA17, PGA25, PGA32, PGA34, PGA38, PGA45, PGA7, PGM2, PHO100, PHO112, PHO81, PHO84, PHO86, PHO87, PHO89, PIM1, PIR1, PLB4.5, PLC2, PNG2, POL2, POL5, POR1, POT1, POX1,
POX1-3, POX18, PPG1, PPR1, PPT1, PPZ1, PRE10, PRE3, PRO3, PRS, PRS1, PRX1, PRY1, PST2, PSY2, PTC4, PTP2, PTR22, PUS7, PUT1, PUT2, PUT4, PXA1, PXP2, QCR2,
QCR7, QCR8, QCR9, RAS1, RAT1, RBE1, RBK1, RBR2, RBT1, RBT5, REG1, REX2, RFC2, RFG1, RGS2, RGT1, RHD1, RHD3, RIB3, RIM11, RIP1, RKI1, RMP1, RPB11, RPC19,
RPD31, RPG1A, RPL20B, RPL35, RPM2, RPN6, RPN8, RPS30, RRN11, RSN1, RTA3, RTF1, SAC1, SAC7, SAH1, SAL6, SAM2, SAM37, SAM50, SAM51, SAR1, SCP1, SCW11, SCW4, SDH2,
SEC1, SEC26, SEC27, SEC5, SEF1, SEO1, SET2, SFC1, SGA1, SGE1, SHE9, SIK1, SIM1, SIP5, SIT4, SLC1, SLP2, SMC2, SMC3, SMD3, SMF12, SMM1, SNF2, SNU114, SOD2,
SOD3, SOD4, SOU1, SPA2, SPB1, SPE1, SPE3, SPS20, SPT23, SPT7, SRT1, SSN3, SSP96, SSY5, STE23, STF2, STP4, STT4, SUA72, SUL2, SUT1, SUV3, SWE1, SWI6, SYS3,
TAZ1, TEP1, TES1, TES15, TFS1, TIM10, TIM12, TIM21, TIM23, TIM9, TNA1, TOM22, TOM70, TOP1, TOP2, TPO3, TRP99, TRX1, TRY4, TRY5, TRY6, TSC2, UBI4, UCF1, UGA1,
UGA11, UGA2, UGA32, UGA33, URA2, URA4, UTP13, UTP20, VAS1, VMA13, VMA4, VPH1, VPS53, VTC3, WAR1, WH11, XKS1, XUT1, YAH1, YBP1, YCG1, YHB5, YHM2, YMC2, YMX6,
YNK1, ZCF1, ZCF13, ZCF15, ZCF16, ZCF20, ZCF23, ZCF25, ZCF30, ZCF5, ZCF6, ZCF8, ZFU2, ZWF1

RNA-seq - wt vs TF mutant (indirect evidence; PMID 33860578). Strain SC5314. Condition: YPD 3 hr 30.C. Genes negatively regulated (58):
ADH3, AGA1, C1_05890W_A, C1_10170W_A, C2_02230C_A, C2_02390W_A, C2_06990W_A, C2_07630C_A, C2_09590C_A, C2_09800C_A, ECS1, C4_02660W_A, C4_05580C_A, C4_06620C_A, C5_02110W_A, C5_04140W_A, C6_00080C_A, C6_00810C_A, GDA100, C7_01170C_A, CAN1, CFL4, CR_03580C_A, CR_04220C_A, CR_10200W_A,
CSP37, CTN1, FGR22, GAP2, GDB1, GIT1, GTT1, HGT12, HGT17, HGT19, HGT2, HPD1, HSP12, HSP31, HXT5, ICL1, MAL2, MLS1, NAG4, OP4, OPT1, PGA17, PGA25, PGA32, PGA34,
PGA7, PRY1, PST2, RBR2, RBT1, RBT5, SCW4, WH11

RNA-seq - wt vs TF mutant (indirect evidence; PMID 33860578). Strain SC5314. Condition: YPD 3 hr 30.C. Genes negatively regulated (58):
ADH3, AGA1, C1_05890W_A, C1_10170W_A, C2_02230C_A, C2_02390W_A, C2_06990W_A, C2_07630C_A, C2_09590C_A, C2_09800C_A, ECS1, C4_02660W_A, C4_05580C_A, C4_06620C_A, C5_02110W_A, C5_04140W_A, C6_00080C_A, C6_00810C_A, GDA100, C7_01170C_A, CAN1, CFL4, CR_03580C_A, CR_04220C_A, CR_10200W_A,
CSP37, CTN1, FGR22, GAP2, GDB1, GIT1, GTT1, HGT12, HGT17, HGT19, HGT2, HPD1, HSP12, HSP31, HXT5, ICL1, MAL2, MLS1, NAG4, OP4, OPT1, PGA17, PGA25, PGA32, PGA34,
PGA7, PRY1, PST2, RBR2, RBT1, RBT5, SCW4, WH11
